A drug

Properties:
* Component: Chondroitin sulfate sodium, Sodium hyaluronate

Efficacy:
* Ophthalmic surgery adjunct

The drug described above: Chondroitin sulfate sodium and sodium hyaluronate
KEGG drug D07632
Also called: Viscoat (TN)

Classification:
* Anatomical Therapeutic Chemical (ATC) classification > S SENSORY ORGANS > S01 OPHTHALMOLOGICALS > S01K SURGICAL AIDS > S01KA Viscoelastic substances > S01KA51 Hyaluronic acid, combinations
* Therapeutic category of drugs in Japan > 1  Agents affecting nervous system and sensory organs > 13  Agents affecting sensory organs > 131  Ophthalmic agents > 1319  Others

Comment:
* Therapeutic category: 1319
* ATC code: S01KA51
* Product: D07632<JP>

Cross-references:
* PubChem: 96024454
